Relations of Homo sapiens ZNF74 in Comparative Toxicogenomics Database, through Pathway Commons
This database curates links between chemicals and genes. Its gene-to-gene pairs are inferred by rule, often only because both genes are linked to the same chemical, so the cited papers may not show a direct effect.

ZNF74 has its expression controlled by NOG [PMID 27188386].
ZNF74 is affected by (+)-catechin [PMID 24763279]; N(alpha)-methyl-L-tryptophan [PMID 31054353]; N-Nitrosopyrrolidine [PMID 32234424]; acrolein [PMID 32699268]; aflatoxin B1 [PMID 22100608]; alpha-pinene [PMID 32699268]; aristolochic acid A [PMID 33212167]; cisplatin [PMID 27392435]; dorsomorphin [PMID 27188386]; doxorubicin [PMID 29803840]; ozone [PMID 32699268]; temozolomide [PMID 31758290]; titanium dioxide [PMID 34973136]; valproic acid [PMID 23179753, 25979313, 26272509, 27188386, 28001369, 28853863 and 2 more]; volatile organic compound [PMID 32699268]; vorinostat [PMID 27188386]; zoledronic acid [PMID 20977926].